N-(30-(9Z,12Z-octadecadienoyloxy)-tricontanoyl)-sphing-4-enine (cpd09719) in ModelSEED biochemistry

formula C66H125NO5, charge 0, mass 1011.0; SMILES CCCCC/C=C\C/C=C\CCCCCCCC(=O)OCCCCCCCCCCCCCCCCCCCCCCCCCCCCCC(=O)N[C@@H](CO)[C@H](O)/C=C/CCCCCCCCCCCCC; InChIKey CJKGLEVYDCRGBX-FQYIUYQHSA-N

Synonyms: 30-{[(2S,3R,4E)-1,3-dihydroxyoctadec-4-en-2-yl]amino}-30-oxotriacontyl (9Z,12Z)-octadeca-9,12-dienoate; N-[30-(9Z,12Z-octadecadienoyloxy)-triacontanoyl]-sphing-4-enine; N-[30-(9Z,12Z-octadecadienoyloxy)triacontanoyl]-4-sphingenine; ceramide E(C30:0)OS(C18:1); ceramide eos

KEGG C13918; MetaCyc CPD-22000; ChEBI 34862

Formed in:
- N-(30-hydroxytriacontanoyl)-sphing-4-enine + 1,2,3-tri-(9Z,12Z)-octadecadienoylglycerol <=> N-(30-(9Z,12Z-octadecadienoyloxy)-tricontanoyl)-sphing-4-enine + di-(9Z,12Z)-octadecadienoylglycerol (rxn53858)
- N-(30-hydroxytriacontanoyl)-sphing-4-enine + a (9Z,12Z)-octadecadienoyl-containing triacyl-sn-glycerol <=> N-(30-(9Z,12Z-octadecadienoyloxy)-tricontanoyl)-sphing-4-enine + Diacylglycerides (rxn55926)
- Triglyceride + N-(30-hydroxytriacontanoyl)-sphing-4-enine <=> N-(30-(9Z,12Z-octadecadienoyloxy)-tricontanoyl)-sphing-4-enine + Diacylglycerides (rxn58971)